WDR70 (Homo sapiens): relations recorded in Comparative Toxicogenomics Database
This database curates links between chemicals and genes. Its gene-to-gene pairs are inferred by rule, often only because both genes are linked to the same chemical, so the cited papers may not show a direct effect.

WDR70 has its expression controlled by FGF2 [PMID 37664457].
WDR70 has its state changed by AQP7 [PMID 11972053, 32406909]; AQP9 [PMID 11972053, 19341753, 32406909]; AS3MT [PMID 28537708, 32406909]; CTSL [PMID 23968587, 32406909]; GSTO1 [PMID 16930657, 32406909]; OGA; PNP [PMID 12928150, 19248796, 32406909]; SLCO1B1 [PMID 16479312, 32406909].
WDR70 is affected by (-)-epigallocatechin 3-gallate [PMID 22079256]; Aflatoxin B2 alpha [PMID 30157460]; FR900359 [PMID 37730182]; aflatoxin B1 [PMID 30157460]; aristolochic acid A [PMID 33212167]; arsenite(3-) [PMID 32406909]; benzo[a]pyrene [PMID 20064835, 20106945, 21632981, 22316170, 26238291, 27901495]; benzo[a]pyrene diol epoxide I [PMID 19150397, 20382639]; benzo[e]pyrene [PMID 30157460]; cadmium dichloride [PMID 26472689]; chromium(6+) [PMID 30690063]; cisplatin [PMID 19561079, 27392435]; copper(II) sulfate [PMID 19549813]; dicrotophos [PMID 28302478]; doxorubicin [PMID 29803840]; enzyme inhibitor [PMID 23301498]; ivermectin [PMID 32959892]; methapyrilene [PMID 30157460]; methyl methanesulfonate [PMID 23649840]; potassium chromate [PMID 22079256, 22714537]; valproic acid [PMID 23179753].
WDR70 is in a complex with G3BP1.